# cdc2 (part 1 of 2)

Organism: Schizosaccharomyces pombe
Source: Gene Ontology annotations (PomBase)

Targets (158):
- cdc13 (SPBC582.03), G2/M B-type cyclin Cdc13: target of protein kinase activity, direct assay, PMID 2569363
- nsk1 (SPAC3G9.01), Clp1-interacting, microtubule plus-end binding Nsk1: target of protein serine/threonine kinase activity, direct assay, during or as part of mitotic metaphase, PMID 21965289; target of cyclin-dependent protein serine/threonine kinase activity, direct assay, during or as part of mitotic metaphase, negative regulation of attachment of mitotic spindle microtubules to kinetochore, PMID 22065639; target of cyclin-dependent protein serine/threonine kinase activity, experiment, during or as part of mitotic M phase, PMID 27984725
- clr4 (SPBC428.08c), histone lysine H3-K9 methyltransferase (Suv39) Clr4: target of protein serine/threonine kinase activity, experiment, during or as part of meiosis I/meiosis II transition, regulation of heterochromatin organization, PMID 36408846
- cut3 (SPBC146.03c), condensin complex SMC subunit Smc4: target of cyclin-dependent protein serine/threonine kinase activity, mutant phenotype, during or as part of mitotic metaphase, positive regulation of protein import into nucleus, positive regulation of mitotic chromosome condensation, PMID 10485849; target of cyclin-dependent protein serine/threonine kinase activity, experiment, during or as part of mitotic M phase, PMID 27984725
- srw1 (SPAC144.13c), substrate-specific mitotic G1 APC coactivator Srw1/Ste9: target of cyclin-dependent protein serine/threonine kinase activity, mutant phenotype, during or as part of mitotic G1 phase, cellular response to nitrogen starvation, regulation of G1/S transition of mitotic cell cycle, PMID 10921876; target of cyclin-dependent protein serine/threonine kinase activity, direct assay, during or as part of mitotic G1 phase, PMID 10921878
- orc2 (SPBC685.09), origin recognition complex subunit Orc2: target of cyclin-dependent protein serine/threonine kinase activity, direct assay, during or as part of mitotic G2 phase, negative regulation of mitotic DNA replication initiation, PMID 11486016; target of cyclin-dependent protein serine/threonine kinase activity, experiment, during or as part of mitotic S phase, PMID 27984725; target of cyclin-dependent protein serine/threonine kinase activity, experiment, during or as part of mitotic G2 phase, PMID 27984725; target of cyclin-dependent protein serine/threonine kinase activity, experiment, during or as part of mitotic M phase, PMID 27984725
- res1 (SPBC725.16), MBF transcription factor complex subunit Res1: target of cyclin-dependent protein serine/threonine kinase activity, direct assay, during or as part of regulation of mitotic cell cycle, PMID 11781565
- drc1 (SPAC6B12.11), DNA replication preinitiation complex assembly protein: target of cyclin-dependent protein serine/threonine kinase activity, direct assay, during or as part of positive regulation of mitotic cell cycle DNA replication, PMID 11937031; target of cyclin-dependent protein serine/threonine kinase activity, experiment, during or as part of mitotic S phase, PMID 27984725; target of cyclin-dependent protein serine/threonine kinase activity, experiment, during or as part of mitotic G2 phase, PMID 27984725; target of cyclin-dependent protein serine/threonine kinase activity, experiment, during or as part of mitotic M phase, PMID 27984725
- rum1 (SPBC32F12.09), CDK inhibitor Rum1: target of cyclin-dependent protein serine/threonine kinase activity, direct assay, PMID 11937031; target of cyclin-dependent protein serine/threonine kinase activity, mutant phenotype, during or as part of positive regulation of G1/S transition of mitotic cell cycle, PMID 9303310; target of cyclin-dependent protein serine/threonine kinase activity, experiment, during or as part of mitotic S phase, PMID 9430640; target of cyclin-dependent protein serine/threonine kinase activity, experiment, during or as part of mitotic G2 phase, PMID 9430640
- bub1 (SPCC1322.12c), protein kinase Bub1: target of cyclin-dependent protein serine/threonine kinase activity, experiment, during or as part of mitotic M phase, positive regulation of mitotic cell cycle spindle assembly checkpoint, PMID 12606573
- dis1 (SPCC736.14), TOG/XMAP215 microtubule plus end tracking polymerase Dis1: target of cyclin-dependent protein serine/threonine kinase activity, experiment, during or as part of mitotic metaphase, mitotic spindle assembly, PMID 16920624; target of cyclin-dependent protein serine/threonine kinase activity, experiment, during or as part of mitotic M phase, PMID 27984725
- clp1 (SPAC1782.09c), Cdc14 family protein phosphatase Clp1: target of cyclin-dependent protein serine/threonine kinase activity, direct assay, during or as part of mitotic metaphase, negative regulation of exit from mitosis, PMID 16950131; target of cyclin-dependent protein serine/threonine kinase activity, experiment, during or as part of mitotic M phase, PMID 27984725
- hcn1 (SPAC23C11.12), anaphase-promoting complex TPR lobe accessory factor subunit Hcn1/Apc12: target of cyclin-dependent protein serine/threonine kinase activity, direct assay, during or as part of mitotic telophase, positive regulation of exit from mitosis, PMID 16950791
- fkh2 (SPBC16G5.15c), DNA-binding forkhead transcription factor Fkh2: target of cyclin-dependent protein serine/threonine kinase activity, direct assay, during or as part of negative regulation of conjugation with cellular fusion, PMID 18059475; target of cyclin-dependent protein serine/threonine kinase activity, direct assay, during or as part of regulation of cell cycle switching, mitotic to meiotic cell cycle, PMID 26804917; target of cyclin-dependent protein serine/threonine kinase activity, experiment, during or as part of mitotic S phase, PMID 27984725; target of cyclin-dependent protein serine/threonine kinase activity, experiment, during or as part of mitotic G2 phase, PMID 27984725; target of cyclin-dependent protein serine/threonine kinase activity, experiment, during or as part of mitotic M phase, PMID 27984725
- mde4 (SPBC6B1.04), microtubule-site clamp monopolin complex subunit Mde4: target of cyclin-dependent protein serine/threonine kinase activity, mutant phenotype, during or as part of mitotic metaphase, negative regulation of mitotic spindle elongation, PMID 19523829; target of cyclin-dependent protein serine/threonine kinase activity, mutant phenotype, during or as part of mitotic metaphase, positive regulation of mitotic sister chromatid biorientation, PMID 19523829; target of cyclin-dependent protein serine/threonine kinase activity, experiment, during or as part of mitotic M phase, PMID 27984725
- klp9 (SPBC15D4.01c), kinesin-6 family microtubule motor protein Klp9: target of cyclin-dependent protein serine/threonine kinase activity, direct assay, during or as part of mitotic anaphase A, negative regulation of mitotic spindle elongation, PMID 19686686; target of cyclin-dependent protein serine/threonine kinase activity, experiment, during or as part of mitotic M phase, PMID 27984725
- ase1 (SPAPB1A10.09), antiparallel microtubule cross-linking factor Ase1: target of cyclin-dependent protein serine/threonine kinase activity, direct assay, during or as part of mitotic anaphase A, negative regulation of mitotic spindle elongation, PMID 19686686; target of cyclin-dependent protein serine/threonine kinase activity, experiment, during or as part of mitotic M phase, PMID 27984725
- bir1 (SPCC962.02c), survivin Bir1: target of cyclin-dependent protein serine/threonine kinase activity, direct assay, during or as part of mitotic M phase, positive regulation of mitotic sister chromatid biorientation, PMID 20739936; target of cyclin-dependent protein serine/threonine kinase activity, experiment, during or as part of mitotic M phase, PMID 27984725
- rap1 (SPBC1778.02), telomere-binding protein Rap1: target of cyclin-dependent protein serine/threonine kinase activity, direct assay, during or as part of mitotic M phase, negative regulation of mitotic telomere tethering at nuclear periphery, PMID 22959349
- cut12 (SPBC649.05), protein Cut12: target of cyclin-dependent protein serine/threonine kinase activity, direct assay, during or as part of mitotic G2 phase, positive regulation of G2/M transition of mitotic cell cycle, PMID 23333317
- crb2 (SPBC342.05), DNA repair protein: target of cyclin-dependent protein serine/threonine kinase activity, direct assay, PMID 24074952
- byr4 (SPAC222.10c), two-component GAP Byr4: target of cyclin-dependent protein serine/threonine kinase activity, direct assay, during or as part of positive regulation of septation initiation signaling, PMID 24920823; target of cyclin-dependent protein serine/threonine kinase activity, experiment, during or as part of mitotic M phase, PMID 27984725
- dis2 (SPBC776.02c), type 1 serine/threonine-protein phosphatase catalytic subunit Dis2: target of cyclin-dependent protein serine/threonine kinase activity, experiment, during or as part of mitotic prometaphase, PMID 25487150; target of cyclin-dependent protein serine/threonine kinase activity, direct assay, PMID 7957097
- xlf1 (SPCC24B10.14c), XRCC4-like factor xlf1: target of cyclin-dependent protein serine/threonine kinase activity, direct assay, during or as part of mitotic G2 phase, negative regulation of double-strand break repair via nonhomologous end joining, PMID 25533340
- sgo2 (SPAC15A10.15), shugoshin Sgo2: target of cyclin-dependent protein serine/threonine kinase activity, experiment, during or as part of mitotic S phase, PMID 27984725; target of cyclin-dependent protein serine/threonine kinase activity, experiment, during or as part of mitotic G2 phase, PMID 27984725; target of cyclin-dependent protein serine/threonine kinase activity, experiment, during or as part of mitotic M phase, PMID 27984725
- ulp2 (SPAC17A5.07c), SUMO deconjugating cysteine peptidase Ulp2: target of cyclin-dependent protein serine/threonine kinase activity, experiment, during or as part of mitotic S phase, PMID 27984725; target of cyclin-dependent protein serine/threonine kinase activity, experiment, during or as part of mitotic G2 phase, PMID 27984725; target of cyclin-dependent protein serine/threonine kinase activity, experiment, during or as part of mitotic M phase, PMID 27984725
- lem2 (SPAC18G6.10), LEM domain nuclear inner membrane protein Heh1/Lem2: target of cyclin-dependent protein serine/threonine kinase activity, experiment, during or as part of mitotic S phase, PMID 27984725; target of cyclin-dependent protein serine/threonine kinase activity, experiment, during or as part of mitotic G2 phase, PMID 27984725; target of cyclin-dependent protein serine/threonine kinase activity, experiment, during or as part of mitotic M phase, PMID 27984725
- cdc15 (SPAC20G8.05c), F-BAR domain protein Cdc15: target of cyclin-dependent protein serine/threonine kinase activity, experiment, during or as part of mitotic S phase, PMID 27984725; target of cyclin-dependent protein serine/threonine kinase activity, experiment, during or as part of mitotic G2 phase, PMID 27984725; target of cyclin-dependent protein serine/threonine kinase activity, experiment, during or as part of mitotic M phase, PMID 27984725
- snt1 (SPAC22E12.19), Set3 complex SANT/Myb domain subunit Snt1: target of cyclin-dependent protein serine/threonine kinase activity, experiment, during or as part of mitotic S phase, PMID 27984725; target of cyclin-dependent protein serine/threonine kinase activity, experiment, during or as part of mitotic G2 phase, PMID 27984725; target of cyclin-dependent protein serine/threonine kinase activity, experiment, during or as part of mitotic M phase, PMID 27984725
- ifh1 (SPAC22H10.11c), TOR signaling pathway transcriptional corepressor Ifh1: target of cyclin-dependent protein serine/threonine kinase activity, experiment, during or as part of mitotic S phase, PMID 27984725; target of cyclin-dependent protein serine/threonine kinase activity, experiment, during or as part of mitotic G2 phase, PMID 27984725; target of cyclin-dependent protein serine/threonine kinase activity, experiment, during or as part of mitotic M phase, PMID 27984725
- ies4 (SPAC23G3.04), Ino80 complex subunit Ies4: target of cyclin-dependent protein serine/threonine kinase activity, experiment, during or as part of mitotic S phase, PMID 27984725; target of cyclin-dependent protein serine/threonine kinase activity, experiment, during or as part of mitotic G2 phase, PMID 27984725; target of cyclin-dependent protein serine/threonine kinase activity, experiment, during or as part of mitotic M phase, PMID 27984725
- sld3 (SPAC24H6.06), DNA replication pre-initiation complex subunit Sld3: target of cyclin-dependent protein serine/threonine kinase activity, experiment, during or as part of mitotic S phase, PMID 27984725; target of cyclin-dependent protein serine/threonine kinase activity, experiment, during or as part of mitotic G2 phase, PMID 27984725; target of cyclin-dependent protein serine/threonine kinase activity, experiment, during or as part of mitotic M phase, PMID 27984725
- sec16 (SPAC29B12.07), multidomain vesicle coat component Sec16: target of cyclin-dependent protein serine/threonine kinase activity, experiment, during or as part of mitotic S phase, PMID 27984725; target of cyclin-dependent protein serine/threonine kinase activity, experiment, during or as part of mitotic G2 phase, PMID 27984725; target of cyclin-dependent protein serine/threonine kinase activity, experiment, during or as part of mitotic M phase, PMID 27984725
- mis4 (SPAC31A2.05c), adherin Mis4: target of cyclin-dependent protein serine/threonine kinase activity, experiment, during or as part of mitotic S phase, PMID 27984725; target of cyclin-dependent protein serine/threonine kinase activity, experiment, during or as part of mitotic G2 phase, PMID 27984725; target of cyclin-dependent protein serine/threonine kinase activity, experiment, during or as part of mitotic M phase, PMID 27984725
- mvp1 (SPAC3A11.06), sorting nexin Mvp1: target of cyclin-dependent protein serine/threonine kinase activity, experiment, during or as part of mitotic S phase, PMID 27984725; target of cyclin-dependent protein serine/threonine kinase activity, experiment, during or as part of mitotic G2 phase, PMID 27984725; target of cyclin-dependent protein serine/threonine kinase activity, experiment, during or as part of mitotic M phase, PMID 27984725
- rad2 (SPAC3G6.06c), FEN-1 endonuclease Rad2: target of cyclin-dependent protein serine/threonine kinase activity, experiment, during or as part of mitotic S phase, PMID 27984725; target of cyclin-dependent protein serine/threonine kinase activity, experiment, during or as part of mitotic G2 phase, PMID 27984725; target of cyclin-dependent protein serine/threonine kinase activity, experiment, during or as part of mitotic M phase, PMID 27984725
- iss10 (SPAC7D4.14c), protein Iss10: target of cyclin-dependent protein serine/threonine kinase activity, experiment, during or as part of mitotic S phase, PMID 27984725; target of cyclin-dependent protein serine/threonine kinase activity, experiment, during or as part of mitotic G2 phase, PMID 27984725; target of cyclin-dependent protein serine/threonine kinase activity, experiment, during or as part of mitotic M phase, PMID 27984725
- mdb1 (SPACUNK4.14), BRCT domain protein Mdb1: target of cyclin-dependent protein serine/threonine kinase activity, experiment, during or as part of mitotic S phase, PMID 27984725; target of cyclin-dependent protein serine/threonine kinase activity, experiment, during or as part of mitotic G2 phase, PMID 27984725; target of cyclin-dependent protein serine/threonine kinase activity, experiment, during or as part of mitotic M phase, PMID 27984725
- cdc23 (SPBC1347.10), MCM-associated protein Mcm10: target of cyclin-dependent protein serine/threonine kinase activity, experiment, during or as part of mitotic S phase, PMID 27984725; target of cyclin-dependent protein serine/threonine kinase activity, experiment, during or as part of mitotic G2 phase, PMID 27984725; target of cyclin-dependent protein serine/threonine kinase activity, experiment, during or as part of mitotic M phase, PMID 27984725
- dnt1 (SPBC25D12.02c), nucleolar protein Dnt1: target of cyclin-dependent protein serine/threonine kinase activity, experiment, during or as part of mitotic S phase, PMID 27984725; target of cyclin-dependent protein serine/threonine kinase activity, experiment, during or as part of mitotic G2 phase, PMID 27984725; target of cyclin-dependent protein serine/threonine kinase activity, experiment, during or as part of mitotic M phase, PMID 27984725
- orc1 (SPBC29A10.15), origin recognition complex subunit Orc1: target of cyclin-dependent protein serine/threonine kinase activity, experiment, during or as part of mitotic S phase, PMID 27984725; target of cyclin-dependent protein serine/threonine kinase activity, experiment, during or as part of mitotic G2 phase, PMID 27984725; target of cyclin-dependent protein serine/threonine kinase activity, experiment, during or as part of mitotic M phase, PMID 27984725
- csi1 (SPBC2G2.14), protein Csi1: target of cyclin-dependent protein serine/threonine kinase activity, experiment, during or as part of mitotic S phase, PMID 27984725; target of cyclin-dependent protein serine/threonine kinase activity, experiment, during or as part of mitotic G2 phase, PMID 27984725; target of cyclin-dependent protein serine/threonine kinase activity, experiment, during or as part of mitotic M phase, PMID 27984725
- dbl7 (SPBC651.12c), protein dbl7: target of cyclin-dependent protein serine/threonine kinase activity, experiment, during or as part of mitotic S phase, PMID 27984725; target of cyclin-dependent protein serine/threonine kinase activity, experiment, during or as part of mitotic G2 phase, PMID 27984725; target of cyclin-dependent protein serine/threonine kinase activity, experiment, during or as part of mitotic M phase, PMID 27984725
- msh6 (SPCC285.16c), DNA mismatch repair protein: target of cyclin-dependent protein serine/threonine kinase activity, experiment, during or as part of mitotic S phase, PMID 27984725; target of cyclin-dependent protein serine/threonine kinase activity, experiment, during or as part of mitotic G2 phase, PMID 27984725; target of cyclin-dependent protein serine/threonine kinase activity, experiment, during or as part of mitotic M phase, PMID 27984725
- dfp1 (SPCC550.13), Hsk1-Dfp1 kinase complex regulatory subunit Dfp1: target of cyclin-dependent protein serine/threonine kinase activity, experiment, during or as part of mitotic S phase, PMID 27984725; target of cyclin-dependent protein serine/threonine kinase activity, experiment, during or as part of mitotic G2 phase, PMID 27984725; target of cyclin-dependent protein serine/threonine kinase activity, experiment, during or as part of mitotic M phase, PMID 27984725
- bit61 (SPCC777.08c), Protor homolog, Bit61: target of cyclin-dependent protein serine/threonine kinase activity, experiment, during or as part of mitotic S phase, PMID 27984725; target of cyclin-dependent protein serine/threonine kinase activity, experiment, during or as part of mitotic G2 phase, PMID 27984725; target of cyclin-dependent protein serine/threonine kinase activity, experiment, during or as part of mitotic M phase, PMID 27984725
- mtl2 (SPAC11G7.01), protein Mtl2: target of cyclin-dependent protein serine/threonine kinase activity, experiment, during or as part of mitotic M phase, PMID 27984725
- mac1 (SPAC13G7.04c), protein Mac1: target of cyclin-dependent protein serine/threonine kinase activity, experiment, during or as part of mitotic M phase, PMID 27984725
- bud6 (SPAC15A10.16), actin-interacting protein 3: target of cyclin-dependent protein serine/threonine kinase activity, experiment, during or as part of mitotic M phase, PMID 27984725
- cph1 (SPAC16C9.05), Clr6 histone deacetylase-associated PHD protein-1 Cph1: target of cyclin-dependent protein serine/threonine kinase activity, experiment, during or as part of mitotic M phase, PMID 27984725
- pom2 (SPAC16C9.07), DYRK family protein kinase Pom2: target of cyclin-dependent protein serine/threonine kinase activity, experiment, during or as part of mitotic M phase, PMID 27984725
- shd1 (SPAC16E8.01), Sla1 family protein Shd1: target of cyclin-dependent protein serine/threonine kinase activity, experiment, during or as part of mitotic M phase, PMID 27984725
- nup40 (SPAC19E9.01c), nucleoporin Nup40: target of cyclin-dependent protein serine/threonine kinase activity, experiment, during or as part of mitotic M phase, PMID 27984725
- pan3 (SPAC1B1.04c), poly(A)-specific ribonuclease complex subunit Pan3: target of cyclin-dependent protein serine/threonine kinase activity, experiment, during or as part of mitotic M phase, PMID 27984725
- elo2 (SPAC1B2.03c), fatty acid elongase Elo2: target of cyclin-dependent protein serine/threonine kinase activity, experiment, during or as part of mitotic M phase, PMID 27984725

Regulator gene: SPBC11B10.09, cyclin-dependent protein kinase Cdk1/Cdc2
